Possible Mus musculus genes, matched automatically to the figure's text: Keap1, tor, Maf

Caption: Model for the interactions between the autophagy and CncC/Keap1 signaling pathway in mutant lamin‐induced cardiac disease. Cellular and metabolic stress is triggered by the abnormal aggregation of nuclear envelope proteins in the cytoplasm (red and yellow circles with irregular margins), leading to increased levels of Ref(2)P (p62). Sequestration of Keap1 by Ref(2)P allows CncC (Nrf2) to enter the nucleus and activate antioxidant genes. Exhaustion of the antioxidant system is hypothesized to cause redox imbalance, potentially through mitochondrial dysfunction and dysregulation of energy homeostasis. Upregulation of Ref(2)P leads to activation of TOR, inactivation of autophagy, and inactivation of AMPK. Simultaneous over‐expression of Atg1 and inhibition of CncC suppressed cytoplasmic aggregation of LamC and restored cardiac contractility and lifespan
Paper: Increasing autophagy and blocking Nrf2 suppress laminopathy‐induced age‐dependent cardiac dysfunction and shortened lifespan. Shruti Bhide, et al. Aging Cell. 2018 Jun;17(3):e12747. PMC5946079, F7
Pathway figure: Autophagy and CncC/Keap1 signaling pathways
